MNXR165890: tubulin--tyrosine ligase

Reaction: C-terminal L-alpha-aminoacyl-L-glutamyl-L-glutamyl-L-tyrosyl-[tubulin] + ADP + phosphate = C-terminal L-alpha-aminoacyl-L-glutamyl-L-glutamyl-[tubulin] + ATP + L-tyrosine
Not balanced or not checked.
Compounds:
- C-terminal L-alpha-aminoacyl-L-glutamyl-L-glutamyl-L-tyrosyl-[tubulin] (MNXM1134991; rheaG:16434)
- ADP (MNXM40333; chebi:456216), C10H12N5O10P2, charge -3, SMILES NC1=NC=NC2=C1N=CN2[C@@H]1O[C@H](COP(=O)([O-])OP(=O)([O-])[O-])[C@@H](O)[C@H]1O
- phosphate (MNXM9; chebi:43474), HO4P, charge -2, SMILES [H]OP(=O)([O-])[O-]
- C-terminal L-alpha-aminoacyl-L-glutamyl-L-glutamyl-[tubulin] (MNXM1134992; rheaG:16435)
- ATP (MNXM3; chebi:30616), C10H12N5O13P3, charge -4, SMILES NC1=NC=NC2=C1N=CN2[C@@H]1O[C@H](COP(=O)([O-])OP(=O)([O-])OP(=O)([O-])[O-])[C@@H](O)[C@H]1O
- L-tyrosine (MNXM76; chebi:58315), C9H11NO3, charge 0, SMILES [NH3+][C@@H](CC1=CC=C(O)C=C1)C(=O)[O-]
EC numbers: 6.3.2.25 (tubulin--tyrosine ligase)

The same reaction in each source database:
- Rhea 17605: C-terminal L-alpha-aminoacyl-L-glutamyl-L-glutamyl-[tubulin] + L-tyrosine + ATP = C-terminal L-alpha-aminoacyl-L-glutamyl-L-glutamyl-L-tyrosyl-[tubulin] + ADP + phosphate + H(+)
